Curated chemical-gene interactions, Comparative Toxicogenomics Database (part 2 of 2)
Organism: Rattus norvegicus

- Slc6a13, Slc6a17, Slc6a5, SLCO1A2, Slco1a6, Slco1b2, Slco2a1, Slco2b1, Slco5a1, Slfn3, Slit2, Sln, Snx29, Sp2, Sp4, Spata13, Spata18, Specc1, Spock1, Sptssa, Srms, St3gal1, St3gal2, St6gal1, Stac3, Star, Stard13, Stc1, Stfa2l2, Stk39, Sts, Stxbp5l, Sult1c2, Sult1c3, Sult1e1, Sult2a1, Sycn, Syne3, Syne4, Synrg, Syt12, Syt3, Tacc1, Tacr1, Taf7, Tal2, Tas1r3, Tbkbp1, Tbx3, Tcf24, Tenm4, Tfr2, Thrsp, Tle2, Tll1, Tmc1, Tmem132a, Tmem140, Tmem163, Tmem176a, Tmem176b, Tmem202, Tmem229a, Tmem252, Tmf1, Tmtc3, Tnfrsf25, Tnni3k, Tnnt3, Tob2, Tp73, Tpcn2, Tpst1, Trhde, Trim2, Trim43a, Trpm1, Tspyl1, Tspyl4, Tssk1b, Ttc17, Ube2k, Uqcrq, Slc22a30, Utrn, Vom1r108, Vom1r30, Vps13c, Vtn, Wfdc6b, Wscd2, Ypel3, Zc3h12d, Zfp37, Zfp773-ps1, Zfp9, Zmynd10, Zp3r (PMID 25539665)
- Aadac, Abca6, Acad10, Acads, Acly, Acsl1, Adi1, Akap5, Akr1c13, Aldh7a1, Alpk3, Slc35g3, Angptl4, Ankrd33, Anks4b, Apoc2, Apoe, Apol9a, Azgp1, B2m, Baat, Blvrb, Bmerb1, Bmp2, C4b, Cacng2, Camsap3, Cblif, Cbln3, Cd164, Cd300lg, Cdcp2, Cideb, Clcn6, Cmya5, Comt, Cpa1, Crem, Crtap, Cry1, Csad, Csrnp3, Cyp2c79, Cyp2d1, Cyp2d5, Ddc, Derl3, Dio1, Dipk2a, Dusp1, Eepd1, Eml5, Epha4, Errfi1, Extl1, F2, F7, Fam236d, Fasn, Fgb, Fggy, Fkbp2, G0s2, G6pc1, Gadd45g, Gask1a, Gckr, Gdf15, Gipr, Glod5, Gprc5c, Grin2d, Gucy1b2, Hadh, Hba-a2, Hdhd3, Helz2, Hes7, Hgd, Hp, Hrg, Hsd17b6, Hspa5, Id2, Ifi27, Igfbp1, Igtp, Il1b, Inhca, Insig2, Irs2, Irx1, Jund, Kcnh3, Kcnk5, Klf3, Klf7, Krt25, Lonrf3, Lpar3, Plppr1, Lrp2, Ltc4s, Lurap1, Mafb, Map3k1, Me1, MFSD4B1, Mfsd4b3, Mid1ip1, Mlxipl, Mmd2, Mmut, Mras, Mrpl14, Msmo1, Mtmr7, Muc2, Nalf2, Ndrg2, Ndufa6, Ndufb2, Nfkbia, Nim1k, Nmnat3, Npy, Nrip1, Oas1b, Olr59, Oprm1, Or10q1, Or5a3, Or6f1, Osgin1, P2ry2, Paqr4, Pcdh18, Pcsk1, Per2, Pf4, Cpq, Plg, Plxna2, Ppard, Ppp1r15a, Ppp1r3g, Ptprd, R3hdm2, Rabep1, Rad54l2 (PMID 26194646)
- Rasd2, Rb1, Rcan1, Rcbtb1, Rd3, Rfx5, Rgn, Rilp, Rmdn2, Rnf125, Rsrp1, Rtn4rl1, Rtp3, S1pr1, Scp2, Sdc2, Sdf2l1, Sema3c, Sema6c, Serpina3n, Serpinc1, Sgk1, Shf, Sik1, Slc16a11, Slc25a15, Slc25a23, Slc25a25, Slc25a30, Slc29a1, Slc34a2, Slc39a5, Slc4a1, Slc6a1, Slc7a13, Smad6, Smpd3, Sod1, Spata2L, Spdya, Srebf1, St3gal6, Stard4, Stfa2, Sugct, Sult1c2al1, Taok3, Tat, Tcf7l2, Tex12, Tgfb2, Tmbim6, Tmem233, Tmtc4, Tnfaip2, Tnfrsf11b, Tnfsf13, Cnot12, Togaram2, Tsc22d1, Ttpa, Tuba4a, Tubb2a, Ubc, Uncx, Usp51, Vegfa, Vgll4, Vom2r34, Vps37b, Wsb1, Xcl1, Xiap, Zfp36, Zfp467 (PMID 26194646)
- A2m, Abcb11, Acaa1a, Alb, Amacr, Ambp, Apoa2, Apoc1, Apoc3, Ass1, C3, Cat, Ces1d, Cp, Crp, Cxcl10, Cyp2c11, Cyp2c12, Cyp2c7, Cyp2d4, Cyp2e1, Cyp3a23-3a1, Cyp4a1, Cyp7a1, Ehhadh, Fetub, Fga, Hmgcs2, Igf1, Itih4, Lcat, Mt1a, Obp3, Pon1, Prkcb, Rdh7, Rup2, Slc27a2, Slco1a1, Slco1a5, Slco1a8, Spink1, Sult1a1, SULT1C1, Sult1c2a, Sult2a6, Upb1 (PMID 15120968)
- Alx3, Aqp3, Defb17, Enpp2, Erlin1, Gpt, Hadha, Hs6st1, Igsf11, Irx3, Kif21b, Krt77, Lrtm2, Lynx1, Mfsd6, Mrps10, Mybl1, Mybl2, Nceh1, Nfic, Or8g36b, Pals2, Phf21b, Ppp3r2, Psma8, Rassf3, Scube3, Unc13c, Zfp563 (PMID 27387713)
- Mir101-2, Mir122, Mir181c, Mir192, Mir193a, Mir203, Mir22, Mir335, Mir378, Mir448, Mir451a, Sesn2, Tnp1 (PMID 22079235)
- Mlh3, Mpg, Ogg1, Parp2, Prkdc, Rad51, Rad52, Smc1a, Terf1, Xpa, Xpc (PMID 22507866)
- Mir187, Mir207, Mir296, Mir298, Mir488, Mir489, Mir493, Mir598, Mirlet7e, Npm2 (PMID 20562052)
- Ep300, Kat2a, Kmt5c, Prdm2, Rassf1, Suv39h1 (PMID 24614236)
- Klf15, Onecut1 (PMID 38160780)
- Mir375 (PMID 27371368)

The compound results in decreased methylation of gene:
- Aacs, Adamts1, Adamts2, Ahnak, Aldh1a2, Anxa5, Areg, B4galnt4, Bend5, Bhlhe22, Bicdl2, Bmp4, Cacna2d1, Ca11, Ccn1, Cd24, Cdc42ep2, Chst10, Ckap4, Clip2, Cmtm3, Col16a1, Col5a1, Cpe, Cpm, Cpxm1, Cpz, Crispld2, Cx3cl1, Cyba, Cyp26b1, Degs2, Dnajb3, Dpysl2, Ehd4, Entpd2, Epcam, Ephb3, Fgd6, Fgf2, Flrt2, Fstl1, Fzd2, Gfra2, Glb1l, Gls, Gpr176, Gpx7, Hoxa2, Htr7, Jag1, Kcnk6, Lpl, Lrat, Ltbp3, Ly6h, Myh10, Naaa, Niban2, Nme4, Nsg1, Ovol1, Pacc1, Pawr, Pde5a, Pdgfra, Pea15, Pgf, Plcd1, Plek2, Plod2, Plppr3, Plpp1, Ppl, Ppp1r1b, Ptprz1, Rasl11b, Rbm24, Rgs2, Rhoc, S100a10, Scarf2, Sfrp2, Slc4a3, Slc5a8, Slc66a3, Slc9a2, Slc9a5, Slit2, Smarcd3, St6galnac2, Susd3, Tbx1, Tmprss2, Tpm2, Trib2, Tshz3, Tubb2b, Uap1, Vldlr (PMID 27387713)
- Abhd1, Acadvl, Actr6, Adgrg7, Aldh16a1, Ampd1, Asb5, Atp8b1, Bpifa2, C8h3orf18, Cacna1f, Ccdc163, Ccdc22, Cd47, Cdc42se1, Ces2a, Csn2, Cul3, Defb40, Dhx38, Ehf, Eny2, Fam217b, Galnt5, Grap2, Hemk1, Hpgds, Hspb9, Igsf6, Il1rl1, Imp4, Drc9, Kat2a, Laptm5, Lmln, Mat2b, Mrgprx3, Mrpl9, Mterf1, Nckap1l, Oaz3, Or10g9b, Or10p1, Or12d13, Or12j3, Or13a18c, Or13a19c, Or4m1, Or4x11c, Or5m11, Or8b3c, Or9k7, Or9s15, Pacsin2, Pan2, Pde4b, Phf11b, Plcd4, Poldip2, Ppp1r3d, Rgr, Scn3a, Sftpd, Slco1a1, Slpi-ps1, Sntn, Spa17, Stk16, Tcp10b, Tfpt, Tmem151a, Vma12, Tmem86b, Tssk4, Tut1, Txnl4b, Unc13c, Zfp367, Zfyve26 (PMID 22079235)

The compound binds to protein:
- Acaa2, Acadl, Acads, Acat1, Acsl1, Akr1c14, Akr7a2, Alad, Aldh2, Aldob, Ambp, Arg1, Aspdh, Ass1, Atp5f1b, Bckdha, Bhmt, Echs1, Eno1, Etfa, Fabp1, Fbp1, Fgg, Ftcd, Gapdh, Gc, Gpd1, Hnrnph1, Hspa5, Hspa8, Ivd, Krt8, Ldha, Mat1a, Mdh1, Mpst, Ndrg2, Nherf1, Otc, P4hb, Paics, Pdia3, Pdzk1, Pgk1, Ppa1, Prdx1, Rgn, Rida, Sec13, Serpina1, Serpina3c, Suox, Tpi1, Ttr, Txn1, Txnl1, Ufd1, Vdac1 (PMID 22240984)

The compound results in increased expression of protein:
- Dlk1, Gstp1, Sox9 (PMID 39171654)
- Ccn2, Yap1 (PMID 27371368)
- Alpl (PMID 38160780)
- Il1b (PMID 32758512)
- Mki67 (PMID 22507866)
- Tnf (PMID 21254322)
- Tp53 (PMID 20124500)
- Txn1 (PMID 27402187)

The compound results in increased activity of protein:
- Casp3, Casp9, Mpo (PMID 32758512)
- Echs1, Txnrd1 (PMID 27402187)

The compound results in decreased expression of protein:
- Fshb, Il10, Prl (PMID 32758512)
- Cyp2e1 (PMID 20124500)
- Lhb (PMID 24632374)

The compound results in decreased activity of protein:
- Cat, G6pd (PMID 32758512)
- Arg1 (PMID 27402187)

The compound results in increased methylation of promoter:
- Fastk (PMID 22079235)
- Mir375 (PMID 27371368)
- Rassf1 (PMID 24614236)

The compound affects the activity of protein:
- Eno1, Gapdh (PMID 27402187)

The compound results in decreased methylation of promoter:
- Grap2, Laptm5 (PMID 22079235)

The compound affects the expression of protein:
- Gpt (PMID 24632374)

The compound results in decreased acetylation of protein:
- H3f4 (PMID 25539665)

The compound results in decreased methylation of protein:
- H3f4 (PMID 25539665)

The compound results in increased phosphorylation of protein:
- Jun (PMID 20124500)

The compound affects the methylation of gene:
- Mrgprb13 (PMID 22079235)

Interactions in context:
- protocatechuic acid inhibits the reaction [the compound results in increased activity of CASP3 protein] (PMID 32758512)
- protocatechuic acid inhibits the reaction [the compound results in increased activity of CASP9 protein] (PMID 32758512)
- protocatechuic acid inhibits the reaction [the compound results in decreased activity of CAT protein] (PMID 32758512)
- 1-phenylimidazole inhibits the reaction [[[[CYP2E1 protein results in increased oxidation of the compound] which results in increased chemical synthesis of malealdehyde] which co-treated with Glutathione] results in increased glutathionylation of malealdehyde] (PMID 21842885)
- [CYP2E1 protein results in increased oxidation of the compound] which results in increased chemical synthesis of malealdehyde (PMID 21842885)
- [[[CYP2E1 protein results in increased oxidation of the compound] which results in increased chemical synthesis of malealdehyde] which co-treated with Glutathione] results in increased glutathionylation of malealdehyde (PMID 21842885)
- protocatechuic acid inhibits the reaction [the compound results in decreased expression of FSHB protein] (PMID 32758512)
- protocatechuic acid inhibits the reaction [the compound results in decreased activity of G6PD protein] (PMID 32758512)
- protocatechuic acid inhibits the reaction [the compound results in decreased expression of IL10 protein] (PMID 32758512)
- protocatechuic acid inhibits the reaction [the compound results in increased expression of IL1B protein] (PMID 32758512)
- protocatechuic acid inhibits the reaction [the compound results in decreased expression of LHB protein] (PMID 32758512)
- the compound deficiency inhibits the reaction [the compound results in increased expression of MIR200A mRNA] (PMID 27371368)
- the compound deficiency inhibits the reaction [the compound results in increased expression of MIR200B mRNA] (PMID 27371368)
- the compound deficiency inhibits the reaction [the compound results in increased expression of MIR224 mRNA] (PMID 27371368)
- the compound deficiency inhibits the reaction [the compound results in increased expression of MIR34A mRNA] (PMID 27371368)
- [the compound results in increased methylation of MIR375 promoter] which results in decreased expression of MIR375 mRNA (PMID 27371368, 27371368)
- the compound deficiency inhibits the reaction [the compound results in increased expression of MIR93 mRNA] (PMID 27371368)
- protocatechuic acid inhibits the reaction [the compound results in increased activity of MPO protein] (PMID 32758512)
- protocatechuic acid inhibits the reaction [the compound results in decreased expression of PRL protein] (PMID 32758512)
- protocatechuic acid inhibits the reaction [the compound results in increased expression of TNF protein] (PMID 32758512)

Effects on cell and tissue processes:
- the compound results in decreased acid phosphatase activity, in Testis (PMID 32758512)
- protocatechuic acid inhibits the reaction [the compound results in decreased acid phosphatase activity], in Testis (PMID 32758512)
- the compound results in decreased alkaline phosphatase activity, in Testis (PMID 32758512)
- protocatechuic acid inhibits the reaction [the compound results in decreased alkaline phosphatase activity], in Testis (PMID 32758512)
- the compound results in increased cell population proliferation, in Liver (PMID 27143483)
- the compound affects cellular arginine homeostasis, in Liver (PMID 27402187)
- the compound affects cellular aspartate homeostasis, in Liver (PMID 27402187)
- the compound affects cellular glutamate homeostasis, in Liver (PMID 27402187)
- the compound affects cellular lysine homeostasis, in Liver (PMID 27402187)
- the compound affects cellular metabolic process, in Hepatocytes, Cells, Cultured (PMID 32544017)
- the compound results in decreased cellular metabolic process, in Epididymis, Spermatozoa (PMID 32758512)
- protocatechuic acid inhibits the reaction [the compound results in decreased cellular metabolic process], in Epididymis, Spermatozoa (PMID 32758512)
- the compound affects cellular ornithine homeostasis, in Liver (PMID 27402187)
- the compound results in increased DNA methylation on cytosine, in Liver (PMID 27371368)
- [the compound results in increased DNA methylation on cytosine] which results in decreased expression of MIR375 mRNA, in Liver (PMID 27371368)
- the compound results in increased DNA modification, in Hepatocytes, Cells, Cultured (PMID 32544017)
- [the compound results in increased DNA modification] which results in increased abundance of 8-Hydroxy-2'-Deoxyguanosine, in Hepatocytes, Cells, Cultured (PMID 32544017)
- the compound affects energy homeostasis, in Liver (PMID 27402187)
- [the compound affects energy homeostasis] which results in increased abundance of 4-hydroxybutyric acid, in Liver (PMID 27402187)
- [the compound affects energy homeostasis] which results in increased abundance of Creatine analog, in Liver (PMID 27402187)
- the compound affects estrogen metabolic process, in Plasma (PMID 32174189)
- [the compound affects estrogen metabolic process] which results in decreased abundance of Estrogens, in Plasma (PMID 32174189)
- [the compound affects ovulation cycle process] which results in increased estrous cycle, in Uterus (PMID 32174189)
- the compound affects glucose metabolic process, in Liver (PMID 27402187)
- [the compound affects glucose metabolic process] which results in decreased abundance of Glucose, in Liver (PMID 27402187)
- the compound affects glutathione metabolic process, in Testis (PMID 32758512)
- the compound affects glutathione metabolic process, in Hypothalamus (PMID 32758512)
- the compound affects glutathione metabolic process, in Epididymis (PMID 32758512)
- the compound affects glutathione metabolic process, in Hepatocytes, Cells, Cultured (PMID 32544017)
- [the compound affects glutathione metabolic process] which results in decreased abundance of Glutathione, in Testis (PMID 32758512)
- [the compound affects glutathione metabolic process] which results in decreased abundance of Glutathione, in Hypothalamus (PMID 32758512)
- [the compound affects glutathione metabolic process] which results in decreased abundance of Glutathione, in Epididymis (PMID 32758512)
- [the compound affects glutathione metabolic process] which results in decreased abundance of Glutathione, in Hepatocytes, Cells, Cultured (PMID 32544017)
- protocatechuic acid inhibits the reaction [[the compound affects glutathione metabolic process] which results in decreased abundance of Glutathione], in Testis (PMID 32758512)
- protocatechuic acid inhibits the reaction [[the compound affects glutathione metabolic process] which results in decreased abundance of Glutathione], in Hypothalamus (PMID 32758512)
- protocatechuic acid inhibits the reaction [[the compound affects glutathione metabolic process] which results in decreased abundance of Glutathione], in Epididymis (PMID 32758512)
- the compound results in decreased glutathione peroxidase activity, in Testis (PMID 32758512)
- the compound results in decreased glutathione peroxidase activity, in Hypothalamus (PMID 32758512)
- the compound results in decreased glutathione peroxidase activity, in Epididymis (PMID 32758512)
- protocatechuic acid inhibits the reaction [the compound results in decreased glutathione peroxidase activity], in Testis (PMID 32758512)
- protocatechuic acid inhibits the reaction [the compound results in decreased glutathione peroxidase activity], in Hypothalamus (PMID 32758512)
- protocatechuic acid inhibits the reaction [the compound results in decreased glutathione peroxidase activity], in Epididymis (PMID 32758512)
- the compound results in decreased glutathione transferase activity, in Testis (PMID 32758512)
- the compound results in decreased glutathione transferase activity, in Hypothalamus (PMID 32758512)
- the compound results in decreased glutathione transferase activity, in Epididymis (PMID 32758512)
- protocatechuic acid inhibits the reaction [the compound results in decreased glutathione transferase activity], in Testis (PMID 32758512)
- protocatechuic acid inhibits the reaction [the compound results in decreased glutathione transferase activity], in Hypothalamus (PMID 32758512)
- protocatechuic acid inhibits the reaction [the compound results in decreased glutathione transferase activity], in Epididymis (PMID 32758512)
- the compound results in increased histone demethylation, in Liver (PMID 25539665)
- the compound results in decreased histone H3-K27 acetylation, in Liver (PMID 25539665)
- the compound results in increased histone H3-K27 trimethylation, in Liver (PMID 27371368)
- [the compound results in increased histone H3-K27 trimethylation] which results in decreased expression of MIR375 mRNA, in Liver (PMID 27371368)
- the compound results in increased histone H3-K4 demethylation, in Liver (PMID 25539665)
- the compound results in decreased histone H3-K56 acetylation, in Liver (PMID 24614236, 25539665)
- the compound results in decreased histone H3-K9 acetylation, in Liver (PMID 24614236, 25539665)
- the compound results in decreased histone H3-K9 trimethylation, in Liver (PMID 24614236)
- the compound results in increased histone H3-K9 trimethylation, in Liver (PMID 27371368)
- [the compound results in increased histone H3-K9 trimethylation] which results in decreased expression of MIR375 mRNA, in Liver (PMID 27371368)
- the compound results in decreased histone H4-K20 trimethylation, in Liver (PMID 24614236)
- the compound results in increased ketone body biosynthetic process, in Liver (PMID 27402187)
- [the compound results in increased ketone body biosynthetic process] which results in increased abundance of acetoacetic acid, in Liver (PMID 27402187)
- [the compound results in increased ketone body biosynthetic process] which results in increased abundance of Acetone, in Liver (PMID 27402187)
- the compound results in decreased lactate dehydrogenase activity, in Testis (PMID 32758512)
- protocatechuic acid inhibits the reaction [the compound results in decreased lactate dehydrogenase activity], in Testis (PMID 32758512)
- the compound affects lipid catabolic process, in Testis (PMID 32758512)
- the compound affects lipid catabolic process, in Hypothalamus (PMID 32758512)
- the compound affects lipid catabolic process, in Epididymis (PMID 32758512)
- [the compound affects lipid catabolic process] which results in increased abundance of Malondialdehyde, in Testis (PMID 32758512)
- [the compound affects lipid catabolic process] which results in increased abundance of Malondialdehyde, in Hypothalamus (PMID 32758512)
- [the compound affects lipid catabolic process] which results in increased abundance of Malondialdehyde, in Epididymis (PMID 32758512)
- protocatechuic acid inhibits the reaction [[the compound affects lipid catabolic process] which results in increased abundance of Malondialdehyde], in Testis (PMID 32758512)
- protocatechuic acid inhibits the reaction [[the compound affects lipid catabolic process] which results in increased abundance of Malondialdehyde], in Hypothalamus (PMID 32758512)
- protocatechuic acid inhibits the reaction [[the compound affects lipid catabolic process] which results in increased abundance of Malondialdehyde], in Epididymis (PMID 32758512)
- the compound affects male gonad development, in Testis (PMID 32174189)
- the compound affects membrane organization, in Liver (PMID 27402187)
- [the compound affects membrane organization] which results in increased abundance of Choline, in Liver (PMID 27402187)
- [the compound affects membrane organization] which results in increased abundance of Glycerylphosphorylcholine, in Liver (PMID 27402187)
- [the compound affects membrane organization] which results in increased abundance of Phosphorylcholine, in Liver (PMID 27402187)
- [the compound affects membrane organization] which results in increased abundance of phosphorylethanolamine, in Liver (PMID 27402187)
- the compound results in decreased mitochondrial electron transport, succinate to ubiquinone, in Liver (PMID 27402187)
- the compound results in increased negative regulation of bile acid biosynthetic process, in Liver (PMID 38160780)
- [the compound results in increased negative regulation of bile acid biosynthetic process] which results in increased positive regulation of bile acid secretion, in Liver (PMID 38160780)
- the compound affects nitric oxide metabolic process, in Hypothalamus (PMID 32758512)
- the compound affects nitric oxide metabolic process, in Testis (PMID 32758512)
- the compound affects nitric oxide metabolic process, in Epididymis (PMID 32758512)
- [the compound affects nitric oxide metabolic process] which results in increased abundance of Nitric Oxide, in Hypothalamus (PMID 32758512)
- [the compound affects nitric oxide metabolic process] which results in increased abundance of Nitric Oxide, in Testis (PMID 32758512)
- [the compound affects nitric oxide metabolic process] which results in increased abundance of Nitric Oxide, in Epididymis (PMID 32758512)
- protocatechuic acid inhibits the reaction [[the compound affects nitric oxide metabolic process] which results in increased abundance of Nitric Oxide], in Hypothalamus (PMID 32758512)
- protocatechuic acid inhibits the reaction [[the compound affects nitric oxide metabolic process] which results in increased abundance of Nitric Oxide], in Testis (PMID 32758512)
- protocatechuic acid inhibits the reaction [[the compound affects nitric oxide metabolic process] which results in increased abundance of Nitric Oxide], in Epididymis (PMID 32758512)
- the compound affects ovarian follicle development, in Ovarian Follicle (PMID 32174189)
- the compound affects ovulation cycle process, in Uterus (PMID 32174189)
- the compound results in decreased positive regulation of glycolytic process, in Liver (PMID 27402187)
- the compound results in increased positive regulation of inflammatory response, in Liver (PMID 39171654)
- the compound results in increased positive regulation of necrotic cell death, in Liver, Hepatocytes (PMID 39171654)
- the compound affects pyridoxine metabolic process, in Liver (PMID 27402187)
- [the compound affects pyridoxine metabolic process] which results in decreased abundance of Pyridoxine, in Liver (PMID 27402187)
- the compound affects regulation of ATP biosynthetic process, in Liver (PMID 27402187)
- [the compound affects regulation of ATP biosynthetic process] which results in increased abundance of Adenosine Triphosphate, in Liver (PMID 27402187)
- the compound affects regulation of bile acid metabolic process, in Liver (PMID 27402187)
- [the compound affects regulation of bile acid metabolic process] which results in increased abundance of Glycocholic Acid, in Liver (PMID 27402187)
- the compound affects regulation of cellular amino acid metabolic process, in Liver (PMID 27402187)
- [the compound affects regulation of cellular amino acid metabolic process] which results in increased abundance of glutaric acid, in Liver (PMID 27402187)
- the compound affects regulation of DNA methylation, in Liver (PMID 24614236)
- the compound results in decreased spermatogenesis, in Epididymis (PMID 32758512)
- the compound results in decreased spermatogenesis, in Testis (PMID 32174189, 32758512)
- protocatechuic acid inhibits the reaction [the compound results in decreased spermatogenesis], in Epididymis (PMID 32758512)
- protocatechuic acid inhibits the reaction [the compound results in decreased spermatogenesis], in Testis (PMID 32758512)
- the compound results in decreased sperm motility, in Epididymis (PMID 32758512)
- protocatechuic acid inhibits the reaction [the compound results in decreased sperm motility], in Epididymis (PMID 32758512)
- the compound results in decreased superoxide dismutase activity, in Testis (PMID 32758512)
- the compound results in decreased superoxide dismutase activity, in Hypothalamus (PMID 32758512)
- protocatechuic acid inhibits the reaction [the compound results in decreased superoxide dismutase activity], in Testis (PMID 32758512)
- protocatechuic acid inhibits the reaction [the compound results in decreased superoxide dismutase activity], in Hypothalamus (PMID 32758512)
- the compound affects testosterone biosynthetic process, in Serum (PMID 32758512)
- the compound affects testosterone biosynthetic process, in Plasma (PMID 32174189)
- [the compound affects testosterone biosynthetic process] which results in decreased abundance of Testosterone, in Serum (PMID 32758512)
- [the compound affects testosterone biosynthetic process] which results in decreased abundance of Testosterone, in Plasma (PMID 32174189)
- protocatechuic acid inhibits the reaction [[the compound affects testosterone biosynthetic process] which results in decreased abundance of Testosterone], in Serum (PMID 32758512)
- the compound affects tricarboxylic acid cycle, in Liver (PMID 27402187)
- [the compound affects tricarboxylic acid cycle] which results in increased abundance of Ketoglutaric Acids, in Liver (PMID 27402187)
- [the compound affects tricarboxylic acid cycle] which results in increased abundance of malic acid, in Liver (PMID 27402187)
- [the compound affects tricarboxylic acid cycle] which results in increased abundance of Succinic Acid, in Liver (PMID 27402187)
- the compound results in increased vacuole organization, in Seminiferous Tubules (PMID 32758512)
- protocatechuic acid inhibits the reaction [the compound results in increased vacuole organization], in Seminiferous Tubules (PMID 32758512)
- the compound affects water homeostasis, in Liver (PMID 27402187)
- [the compound affects water homeostasis] which results in increased abundance of trimethylamine, in Liver (PMID 27402187)
- [the compound affects water homeostasis] which results in increased abundance of trimethyloxamine, in Liver (PMID 27402187)

Compound: furan (MeSH C039281)
